Hyp(4-b1)Ara(2-b1)Ara(2-a1)Gal (cpd30120) in ModelSEED biochemistry

Formed in:
- UDP-galactose + Hyp(4-b1)Ara(2-b1)Ara <=> UDP + Hyp(4-b1)Ara(2-b1)Ara(2-a1)Gal (rxn35322)
Consumed in:
- UDP-galactose + Hyp(4-b1)Ara(2-b1)Ara(2-a1)Gal <=> UDP + Hyp(4-b1)Ara(2-b1)Ara[(2-a1)Gal](3-a1)Gal (rxn35327)
- UDP-L-arabinose + Hyp(4-b1)Ara(2-b1)Ara(2-a1)Gal <=> UDP + Hyp(4-b1)Ara(2-b1)Ara(2-a1)Gal(5-b1)Ara (rxn35340)
- S-Adenosyl-L-methionine + Hyp(4-b1)Ara(2-b1)Ara(2-a1)Gal <=> S-Adenosyl-homocysteine + H+ + Hyp(4-b1)Ara(2-b1)Ara(2-a1)MeGal (rxn35342)